Smarcd2 (MGI:MGI:1933621)
GO-CAM causal activity model. Organism: Mus musculus.

Other statements:
- Smarcd2 (part of SWI/SNF superfamily-type complex (part of heart)) [PMID 24335282]
- Smarcd2 (part of SWI/SNF superfamily-type complex) [PMID 12368262]